# NR5A1
Type: protein
Organism: Homo sapiens
Identifier: Q13285
Protein name: Steroidogenic factor 1

Targets:
1. NR5A1 increases the expression of CYP19A1 by transcriptional regulation. PMID 19237537, PMID 19022561
2. NR5A1 increases the expression of HSD3B2 by transcriptional regulation (indirect). PMID 19022561
3. NR5A1 increases the expression of STAR by transcriptional regulation. PMID 19022561, PMID 19237537
4. NR5A1 represses the expression of CYP11B2 by transcriptional regulation (indirect). PMID 21169726